EC 3.2.1.55: non-reducing end alpha-L-arabinofuranosidase (BRENDA) (part 13 of 17)
Reaction: hydrolysis of terminal non-reducing alpha-L-arabinofuranoside residues in alpha-L-arabinosides

Protein in Levilactobacillus brevis: studied in [Linares-Pasten 2017]
Substrates and products in Levilactobacillus brevis: 1,5-alpha-L-arabinobiose + H2O -> ? (highest activity) [Linares-Pasten 2017]; 1,5-alpha-L-arabinotriose + H2O -> ? (highest activity) [Linares-Pasten 2017]; 4-nitrophenyl alpha-L-arabinopyranoside + H2O -> 4-nitrophenol + alpha-L-arabinopyranose [Linares-Pasten 2017]; no activity with 4-nitrophenyl alpha-D-galactopyranoside, 4-nitrophenyl beta-D-glucopyranoside, 4-nitrophenyl beta-D-mannopyranoside, 4-nitrophenyl beta-D-xylopyranoside, 1,3-L-arabino-beta-D-xylobiose, sugar beet arabinan, and rye arabinoxylan [Linares-Pasten 2017]
KM in Levilactobacillus brevis: 12 mM for 1,5-alpha-L-arabinotriose (at pH 5.8 and 45°C) [Linares-Pasten 2017]; 13 mM for 1,5-alpha-L-arabinobiose (at pH 5.8 and 45°C) [Linares-Pasten 2017]
kcat in Levilactobacillus brevis: 57 s-1 for 1,5-alpha-L-arabinotriose (at pH 5.8 and 45°C) [Linares-Pasten 2017]; 71 s-1 for 1,5-alpha-L-arabinobiose (at pH 5.8 and 45°C) [Linares-Pasten 2017]
kcat/KM in Levilactobacillus brevis: 4.8 mM-1 s-1 for 1,5-alpha-L-arabinotriose (at pH 5.8 and 45°C) [Linares-Pasten 2017]; 5.5 mM-1 s-1 for 1,5-alpha-L-arabinobiose (at pH 5.8 and 45°C) [Linares-Pasten 2017]
Subunits in Levilactobacillus brevis: homotetramer (4 * 40000, SDS-PAGE) [Linares-Pasten 2017]; homotetramer (4 * 39784, calculated from amino acid sequence) [Linares-Pasten 2017]
Molecular weight in Levilactobacillus brevis: 181000 Da (gel filtration) [Linares-Pasten 2017]
pH optimum in Levilactobacillus brevis: 5.8 [Linares-Pasten 2017]
Temperature optimum in Levilactobacillus brevis: 45 °C [Linares-Pasten 2017]
Thermal stability in Levilactobacillus brevis: 45 °C (the enzyme loses all activity after 10 min incubation at 45°C and retains about 40% activity after 1 h at 37°C) [Linares-Pasten 2017]
Cloning in Levilactobacillus brevis: expressed in Escherichia coli BL21(DE3) cells [Linares-Pasten 2017]
Names used in Levilactobacillus brevis: alpha-L-arabinofuranosidase [Linares-Pasten 2017]; AraF43 [Linares-Pasten 2017]

Protein in Weissella sp. 142: A0A1L7HA00 [Linares-Pasten 2017]
Substrates and products in Weissella sp. 142: 1,5-alpha-L-arabinobiose + H2O -> ? (highest activity) [Linares-Pasten 2017]; 1,5-alpha-L-arabinotriose + H2O -> ? (high activity) [Linares-Pasten 2017]; 4-nitrophenyl alpha-L-arabinopyranoside + H2O -> 4-nitrophenol + alpha-L-arabinopyranose [Linares-Pasten 2017]; no activity with 4-nitrophenyl alpha-D-galactopyranoside, 4-nitrophenyl beta-D-glucopyranoside, 4-nitrophenyl beta-D-mannopyranoside, 4-nitrophenyl beta-D-xylopyranoside, 1,3-L-arabino-beta-D-xylobiose, sugar beet arabinan, and rye arabinoxylan [Linares-Pasten 2017]
KM in Weissella sp. 142: 18 mM for 1,5-alpha-L-arabinotriose (at pH 5.8 and 45°C) [Linares-Pasten 2017]; 33 mM for 1,5-alpha-L-arabinobiose (at pH 5.8 and 45°C) [Linares-Pasten 2017]
kcat in Weissella sp. 142: 125 s-1 for 1,5-alpha-L-arabinotriose (at pH 5.8 and 45°C) [Linares-Pasten 2017]; 221 s-1 for 1,5-alpha-L-arabinobiose (at pH 5.8 and 45°C) [Linares-Pasten 2017]
kcat/KM in Weissella sp. 142: 6.7 mM-1 s-1 for 1,5-alpha-L-arabinobiose (at pH 5.8 and 45°C) [Linares-Pasten 2017]; 6.9 mM-1 s-1 for 1,5-alpha-L-arabinotriose (at pH 5.8 and 45°C) [Linares-Pasten 2017]
Subunits in Weissella sp. 142: homodimer (2 * 40000, SDS-PAGE) [Linares-Pasten 2017]; homodimer (2 * 39768, calculated from amino acid sequence) [Linares-Pasten 2017]
Molecular weight in Weissella sp. 142: 88000 Da (gel filtration) [Linares-Pasten 2017]
pH optimum in Weissella sp. 142: 5.8 [Linares-Pasten 2017]
Temperature optimum in Weissella sp. 142: 45 °C [Linares-Pasten 2017]
Thermal stability in Weissella sp. 142: 45 °C (the enzyme keeps about 40% of its initial activity after 20 min at 45°C) [Linares-Pasten 2017]
Cloning in Weissella sp. 142: expressed in Escherichia coli BL21(DE3) cells [Linares-Pasten 2017]
Names used in Weissella sp. 142: alpha-L-arabinofuranosidase [Linares-Pasten 2017]; AraF43 [Linares-Pasten 2017]

Protein in Scopolia japonica: studied in [Greve 1984, Uchida 1988, Hatanaka 1991, Tajana 1992, Kaneko 1994, Yanai 2000]
Natural substrates and products in Scopolia japonica: arabinooligosaccharide + H2O -> L-arabinose + ? [Uchida 1988]; beet arabinan + H2O -> L-arabinose + ? (extracted from beet pulp) [Uchida 1988]; beet arabinan + H2O => L-arabinose + ? [Hatanaka 1991, Yanai 2000]
Substrates and products in Scopolia japonica: p-nitrophenyl-alpha-L-arabinofuranoside + H2O -> p-nitrophenol + L-arabinose [Greve 1984, Uchida 1988, Tajana 1992, Yanai 2000]; phenyl alpha-L-arabinofuranoside + H2O => L-arabinose + phenol [Greve 1984, Uchida 1988, Tajana 1992, Kaneko 1994, Yanai 2000]; alpha-L-arabinofuranosyl-1,3-arabinose + H2O => L-arabinose [Uchida 1988]; alpha-L-arabinofuranosyl-1,5-arabinose + H2O => L-arabinose [Uchida 1988]
Inhibitors (-) in Scopolia japonica: Cu2+ [Uchida 1988, Hatanaka 1991, Yanai 2000]; Zn2+ [Uchida 1988]
Specific activity in Scopolia japonica: 611 µmol/min/mg [Uchida 1988]
Source tissue in Scopolia japonica: callus [Greve 1984, Uchida 1988, Hatanaka 1991, Tajana 1992, Kaneko 1994, Yanai 2000]
Molecular weight in Scopolia japonica: 62000 Da (gel filtration) [Uchida 1988]
pH optimum in Scopolia japonica: 4.8 [Uchida 1988, Hatanaka 1991]
pH range in Scopolia japonica: 3.5-6.3 (50% activity detected) [Uchida 1988]
Thermal stability in Scopolia japonica: 37 °C [Uchida 1988]
Stability in Scopolia japonica: stable enzyme [Uchida 1988]
Storage in Scopolia japonica: 4°C, after storage at various pH of 2.5-11 for 20 h, activity completely retained above pH 3.5 [Uchida 1988]; 4°C, storage at pH 5.5 for 1 month, loss of activity less than 5% [Uchida 1988]

Protein in Geobacillus stearothermophilus T-6: T-6 [Gilead 1995, Yanai 2000, Shallom 2002a]; abfA (Q9XBQ3) [Hövel 2003a, Hövel 2003b]; abfA (Q9XBQ3) (gene abfA) [Shallom 2002b]
Natural substrates and products in Geobacillus stearothermophilus T-6: beet arabinan + H2O -> L-arabinose + ? [Gilead 1995]; key enzyme in the complete degradation of the plant cell wall, enzyme is a hemicellulose, probable mechanistic pathway [Shallom 2002b]
Substrates and products in Geobacillus stearothermophilus T-6: carboxymethyl cellulose + H2O -> ? [Gilead 1995]; L-arabinan + H2O -> (1,5-alpha-L-arabinose)25 + ? [Gilead 1995, Yanai 2000]; no activity detected with beta-L-arabinopyranoside, beta-D-cellobiose, alpha-L-fucopyranoside, beta-L-fucopyranoside, alpha-L-rhamnopyranoside, alpha-L-arabinopyranoside, beta-D-galactopyranoside, beta-D-glucopyranoside, alpha-D-mannopyranoside, beta-D-xylopyranoside and arabinogalactan [Gilead 1995]; phenyl alpha-L-arabinofuranoside + H2O => L-arabinose + phenol [Gilead 1995, Yanai 2000, Shallom 2002a]; L-arabinogalactan + H2O -> L-arabinose + ? [Yanai 2000]; L-arabinoxylan + H2O => L-arabinose + ? [Yanai 2000]; 2,5-dinitrophenyl beta-D-xylopyranoside + H2O -> 2,5-dinitrophenol + beta-D-xylopyranose [Shallom 2002a]; 2-nitrophenyl beta-D-xylopyranoside + H2O -> 2-nitrophenol + beta-D-xylopyranose [Shallom 2002a]; 3,4-dinitrophenyl beta-D-xylopyranoside + H2O -> 3,4-dinitrophenol + beta-D-xylopyranose [Shallom 2002a]; p-nitrophenyl-alpha-L-arabinofuranoside + H2O -> p-nitrophenol + L-arabinose [Shallom 2002a]; 2',4',6'-trichlorophenyl alpha-L-arabinofuranoside + H2O <=> 2,4,6-trichlorophenol + alpha-L-arabinofuranose [Shallom 2002b]; 2',5'-dinitrophenyl alpha-L-arabinofuranoside + H2O <=> 2,5-dinitrophenol + alpha-L-arabinofuranose [Shallom 2002b]; 4-nitrophenyl alpha-L-arabinofuranoside + H2O <=> 4-nitrophenol + alpha-L-arabinofuranose [Shallom 2002b]; stereochemistry of the reversible hydrolytic reaction, enzyme performs glycosyl transfer to low molecular weight alcohols [Shallom 2002b]

Protein in Thermobifida fusca: studied in [Tuncer 2003, Numan 2006]
Substrates and products in Thermobifida fusca: 4-nitrophenyl alpha-L-arabinofuranoside + H2O -> 4-nitrophenol + alpha-L-arabinofuranose [Tuncer 2003]
KM in Thermobifida fusca: 0.18 mM for 4-nitrophenyl-alpha-L-arabinofuranoside (pH 9.0) [Tuncer 2003]
Specific activity in Thermobifida fusca: 0.00014 µmol/min/mg (crude enzyme extract) [Tuncer 2003]
Source tissue in Thermobifida fusca: culture grown on oat spelt xylan as the main carbon and nitrogen source [Tuncer 2003]
Subunits in Thermobifida fusca: dimer (2 * 46000, SDS-PAGE) [Tuncer 2003]
Molecular weight in Thermobifida fusca: 46000 Da (2 * 46000, SDS-PAGE) [Tuncer 2003]; 92000 Da (gel filtration) [Tuncer 2003]; 92000 Da (method not mentioned) [Numan 2006]
pH optimum in Thermobifida fusca: 9 [Tuncer 2003, Numan 2006]
pH range in Thermobifida fusca: 4.5-11 (54% of maximal activity at pH 4.5, 55% of maximal activity at pH 11.0) [Tuncer 2003]
Temperature optimum in Thermobifida fusca: 65 °C [Numan 2006]
pI in Thermobifida fusca: 6.9 (isoelectric focusing) [Tuncer 2003]
Purification in Thermobifida fusca: 21fold [Tuncer 2003]
Application in Thermobifida fusca: biotechnology (degradation of lignocellulose, hemicellulose and pectin) [Numan 2006]; nutrition (clarification of fruit juices for wine industry) [Numan 2006]
Names used in Thermobifida fusca: alpha-L-arabinofuranosidase [Tuncer 2003, Numan 2006]; alpha-L-Afase [Numan 2006]; alpha-L-arabinofuranoside arabinofuranohydrolase [Numan 2006]

Protein in Thermotoga petrophila: Tpet_0633 (A5IKD0) [dos Santos 2011]; studied in [Souza 2011]
Substrates and products in Thermotoga petrophila: alpha-1,5-linked arabinoheptaose + H2O -> L-arabinose + ? [dos Santos 2011]
Subunits in Thermotoga petrophila: x * 57000 [dos Santos 2011]; hexamer (small angle X-ray scattering) [Souza 2011]
Molecular weight in Thermotoga petrophila: 57000 Da (x * 57000) [dos Santos 2011]
pH optimum in Thermotoga petrophila: 6 [dos Santos 2011]
pH range in Thermotoga petrophila: 5-7 [dos Santos 2011]
Temperature optimum in Thermotoga petrophila: 70 °C [dos Santos 2011]; 65 °C [Souza 2011]
Temperature range in Thermotoga petrophila: 50-90 °C [dos Santos 2011]
Thermal stability in Thermotoga petrophila: 90 °C (the enzyme shows no loss of activity after 20 h at 90°C) [dos Santos 2011]
Crystal structure in Thermotoga petrophila: hanging drop vapor diffusion method, using 100 mM bis-Tris pH 5.5, 200 mM ammonium acetate, 40% (v/v) 2-methyl-2,4 pentanediol and 1% (v/v) dioxane [dos Santos 2011]; in 100 mM bis-Tris pH 5.5, 200 mM ammonium acetate, 40%(v/v) MPD and 1%(v/v) dioxane [Souza 2011]
Cloning in Thermotoga petrophila: expressed in Escherichia coli BL21(DE3)DELTASlyD cells [dos Santos 2011, Souza 2011]
Purification in Thermotoga petrophila: Ni2+-charged HiTrap Chelating HP column chromatography and Superdex 200 gel filtration [dos Santos 2011]; nickel-affinity column chromatography and gel filtration [Souza 2011]
Names used in Thermotoga petrophila: alpha-L-arabinofuranosidase [dos Santos 2011, Souza 2011]; AraF [dos Santos 2011, Souza 2011]

Protein in uncultured rumen bacterium: E3TBJ3 (from rumen of Bos grunniens) [Zhou 2012]
Substrates and products in uncultured rumen bacterium: 4-nitrophenyl alpha-L-arabinofuranoside + H2O -> 4-nitrophenol + alpha-L-arabinofuranose [Zhou 2012]; no activity on 4-nitrophenyl beta-D-glucopyranoside, 4-nitrophenyl alpha-D-glucopyranoside, 4-nitrophenyl beta-D-galactopyranoside, 4-nitrophenyl alpha-D-galactopyranoside, rice straw xylan or birchwood xylan [Zhou 2012]
Inhibitors (-) in uncultured rumen bacterium: 4-nitrophenyl alpha-L-arabinofuranoside [Zhou 2012]; 4-nitrophenyl beta-D-xylopyranoside [Zhou 2012]
Ki in uncultured rumen bacterium: 20.8 mM for 4-nitrophenyl alpha-L-arabinofuranoside (in 50 mM phosphate/citrate buffer pH 7.0, at 40°C) [Zhou 2012]
KM in uncultured rumen bacterium: 2.23 mM for 4-nitrophenyl alpha-L-arabinofuranoside (in 50 mM phosphate/citrate buffer pH 7.0, at 40°C) [Zhou 2012]
kcat in uncultured rumen bacterium: 5.6 s-1 for 4-nitrophenyl alpha-L-arabinofuranoside (in 50 mM phosphate/citrate buffer pH 7.0, at 40°C) [Zhou 2012]
kcat/KM in uncultured rumen bacterium: 11.7 mM-1 s-1 for 4-nitrophenyl alpha-L-arabinofuranoside (in 50 mM phosphate/citrate buffer pH 7.0, at 40°C) [Zhou 2012]
Subunits in uncultured rumen bacterium: x * 42000, SDS-PAGE [Zhou 2012]
Molecular weight in uncultured rumen bacterium: 42000 Da (x * 42000, SDS-PAGE) [Zhou 2012]
pH optimum in uncultured rumen bacterium: 6.5-7.5 [Zhou 2012]
pH range in uncultured rumen bacterium: 4-8 (the enzyme retains over 72% of optimal activity at pH 6.0, at least 40% at pH 5.0, and more than 10% at pH 4.0, however enzyme activity decreases dramatically at pH 8.0, and only 20% of its activity remains) [Zhou 2012]
Thermal stability in uncultured rumen bacterium: 40-50 °C (the enzyme is relatively stable at 40°C, but loses 76% of its activity after 10 min at 45°C, and 97% of activity at 50°C. The irreversible thermal denaturation half-time of the enzyme is calculated to be 112 min at 40°C, and 5.8 min at 45°C) [Zhou 2012]
Cloning in uncultured rumen bacterium: expressed in Escherichia coli BL21(DE3) cells [Zhou 2012]
Purification in uncultured rumen bacterium: Ni-NTA resin column chromatography [Zhou 2012]
Names used in uncultured rumen bacterium: alpha-L-arabinofuranosidase [Zhou 2012]; beta-D-xylosidase/alpha-L-arabinofuranosidase [Zhou 2012]; RuXyn1 [Zhou 2012]

Protein in Pseudothermotoga thermarum: Theth_1120 (F7YTI3) [Xie 2016]
Substrates and products in Pseudothermotoga thermarum: 4-nitrophenyl alpha-L-arabinofuranoside + H2O -> 4-nitrophenol + L-arabinose [Xie 2016]; ginsenoside Rc + H2O -> ginsenoside Rd + L-arabinofuranose [Xie 2016]
Inhibitors (-) in Pseudothermotoga thermarum: Hg2+ (1 mM, no residual activtiy) [Xie 2016]; not inhibitory at 1 mM: EDTA [Xie 2016]
KM in Pseudothermotoga thermarum: 0.186 mM for 4-nitrophenyl alpha-L-arabinofuranoside (pH 5.0, 95°C) [Xie 2016]
kcat in Pseudothermotoga thermarum: 151 s-1 for 4-nitrophenyl alpha-L-arabinofuranoside (pH 5.0, 95°C) [Xie 2016]
kcat/KM in Pseudothermotoga thermarum: 811 mM-1 s-1 for 4-nitrophenyl alpha-L-arabinofuranoside (pH 5.0, 95°C) [Xie 2016]
Subunits in Pseudothermotoga thermarum: x * 55000, SDS-PAGE [Xie 2016]
Molecular weight in Pseudothermotoga thermarum: 55000 Da (x * 55000, SDS-PAGE) [Xie 2016]
pH optimum in Pseudothermotoga thermarum: 5 [Xie 2016]
Temperature optimum in Pseudothermotoga thermarum: 95 °C [Xie 2016]
Temperature range in Pseudothermotoga thermarum: 75-100 °C (more than 50% of maximum activtiy) [Xie 2016]
pH stability in Pseudothermotoga thermarum: 4-7.5 (stable) [Xie 2016]
Organic solvents in Pseudothermotoga thermarum: DMSO (10% v/v, 69% residual activity) [Xie 2016]; Ethanol (10% v/v, 71% residual activity) [Xie 2016]; Methanol (10% v/v, 56% residual activity) [Xie 2016]
Cloning in Pseudothermotoga thermarum: expression in Escherichia coli [Xie 2016]
Names used in Pseudothermotoga thermarum: Theth_1120 [Xie 2016]

Protein in Pyrus pyrifolia: Japanease pear [Tateishi 2005]
Substrates and products in Pyrus pyrifolia: arabinohexaose + H2O -> L-arabinose [Tateishi 2005]; p-nitrophenyl-alpha-L-arabinofuranoside + H2O -> p-nitrophenol + alpha-L-arabinofuranose [Tateishi 2005]; p-nitrophenyl-beta-D-xylopyranoside + H2O -> p-nitrophenol + beta-D-xylopyranose [Tateishi 2005]; xylohexaose + H2O -> D-xylose [Tateishi 2005]
Inhibitors (-) in Pyrus pyrifolia: Cu2+ [Tateishi 2005]; Hg2+ [Tateishi 2005]
Specific activity in Pyrus pyrifolia: 5.25 µmol/min/mg (p-nitrophenyl-alpha-L-arabinofuranoside, after 106fold purification of the enzyme) [Tateishi 2005]
Localisation in Pyrus pyrifolia: cell wall [Tateishi 2005]
Source tissue in Pyrus pyrifolia: fruit [Tateishi 2005]
Molecular weight in Pyrus pyrifolia: 62000 Da (SDS-PAGE) [Tateishi 2005]
pH optimum in Pyrus pyrifolia: 4.5 (alpha-L-arafase against p-nitrophenyl-alpha-L-arabinofuranoside) [Tateishi 2005]
pH range in Pyrus pyrifolia: 4-6.5 [Tateishi 2005]
Purification in Pyrus pyrifolia: hydroxyapatite, anion exchange chromatography, size-exclusion chromatography [Tateishi 2005]
Application in Pyrus pyrifolia: agriculture (arabinose metabolism during fruit ripening) [Tateishi 2005]
Names used in Pyrus pyrifolia: alpha-L-arabinofuranosidase [Tateishi 2005]; alpha-L-arabinofuranoside arabinofuranohydrolase [Tateishi 2005]; alpha-L-arafase [Tateishi 2005]

Protein in Ustilago maydis: afu3 (A0A0D1BZQ4) (gene UM04309.1) [Siguier 2014]
Natural substrates and products in Ustilago maydis: L-arabinoxylan + H2O -> ? (the enzyme efficiently removes the alpha-L-arabinosyl substituents from arabinoxylan) [Siguier 2014]
Substrates and products in Ustilago maydis: 4-nitrophenyl alpha-L-arabinofuranoside + H2O -> 4-nitrophenol + L-arabinofuranose [Siguier 2014]
Inhibitors (-) in Ustilago maydis: no inhibition by cellohexaose [Siguier 2014]
KM in Ustilago maydis: Michaelis-Menten kinetics [Siguier 2014]; 7.5 mM for 4-nitrophenyl-alpha-L-arabinofuranoside (pH 5.0, 37°C) [Siguier 2014]
kcat in Ustilago maydis: 0.039 s-1 for 4-nitrophenyl-alpha-L-arabinofuranoside (pH 5.0, 37°C) [Siguier 2014]
kcat/KM in Ustilago maydis: 0.005 mM-1 s-1 for 4-nitrophenyl-alpha-L-arabinofuranoside (pH 5.0, 37°C) [Siguier 2014]
Function in Ustilago maydis: evolution (the enzyme belongs to the family 62 glycoside hydrolase, GH62, phylogenetic analysis. The overall three-dimensional structure of PaAbf62A reveals a five-bladed beta-propeller fold that confirms its predicted classification into clan GH-F together with GH43 alpha-L-arabinofuranosidases, structure-function relationships within the GH62 family, overview) [Siguier 2014]
Subunits in Ustilago maydis: x * 67840, His-tagged enzyme, sequence calculation [Siguier 2014]; three-dimensional structure, overview [Siguier 2014]
Molecular weight in Ustilago maydis: 67840 Da (x * 67840, His-tagged enzyme, sequence calculation) [Siguier 2014]
pH optimum in Ustilago maydis: 5 (assay at) [Siguier 2014]
Temperature optimum in Ustilago maydis: 37 °C (assay at) [Siguier 2014]
Crystal structure in Ustilago maydis: purified recombinant His-tagged enzyme free or complexed with sulfur-SAD or L-arabinose, method screening and optimization, hanging-drop vapor-diffusion method is chosen, mixing of equal volumes of 18 mg/ml protein in 50 mM sodium acetate, pH 5.0, and 50 mM NaCl, with reservoir solution containing 20% w/v PEG 3350 and 0.2 M sodium phosphate, 6 days, 12°C, soaking of crystals in ligand solution, X-ray diffraction structure determination and analysis at 1.0-1.75 A resolution, solved by the sulfur-SAD phasing method [Siguier 2014]
Cloning in Ustilago maydis: gene UM04309.1, expression of His6-tagged enzyme in Pichia pastoris strain X33 [Siguier 2014]
Purification in Ustilago maydis: recombinant His6-tagged enzyme from Pichia pastoris strain X33 [Siguier 2014]
Names used in Ustilago maydis: UmAbf62A [Siguier 2014]

Protein in Phanerodontia chrysosporium: K7T9D9 (bifunctional beta-xylosidase/alpha-L-arabinofuranosidase, EC 3.2.1.37/EC 3.2.1.55) [Huy 2013]
Substrates and products in Phanerodontia chrysosporium: 4-nitrophenyl alpha-L-arabinofuranoside + H2O -> 4-nitrophenol + L-arabinofuranose [Huy 2013]; alpha-L-arabinofuranosidase activity is about 10% of the beta-xylosidase activity. No substrates: 4-nitrophenyl-alpha-D-xylopyranoside, 4-nitrophenyl-beta-D-glucopyranoside. Very poor substrates: birchwood xylan, beechwood xylan, sugar beet arabinan, debranched arabinana, wheat arabinoxylan [Huy 2013]
Activators (+) in Phanerodontia chrysosporium: D-glucose (5 mM, 123% of initial activity) [Huy 2013]; D-xylose (5 mM, 151% of initial activity) [Huy 2013]; L-arabinose (5 mM, 126% of initial activity) [Huy 2013]
Inhibitors (-) in Phanerodontia chrysosporium: Co2+ (10 mM, 16.9% residual activity) [Huy 2013]; Cu2+ (10 mM, 2.3% residual activity) [Huy 2013]; Fe2+ (10 mM, 35.5% residual activity) [Huy 2013]; Mn2+ (10 mM, 23.8% residual activity) [Huy 2013]; Ni2+ (10 mM, 14.5% residual activity) [Huy 2013]; Zn2+ (10 mM, 0.1% residual activity) [Huy 2013]
Specific activity in Phanerodontia chrysosporium: 197 µmol/min/mg (substrate 4-nitrophenyl beta-D-xylopyranoside, pH 5.0, 40°C) [Huy 2013]
Post-translational modification in Phanerodontia chrysosporium: glycoprotein (molecular mass of deglycosylated protein is 66000 Da) [Huy 2013]
Subunits in Phanerodontia chrysosporium: x * 83000, SDS-PAGE, x * 65600, calculated [Huy 2013]
pH optimum in Phanerodontia chrysosporium: 5 [Huy 2013]
Temperature optimum in Phanerodontia chrysosporium: 45 °C [Huy 2013]
Cloning in Phanerodontia chrysosporium: exprerssion in Pichia pastoris [Huy 2013]

Protein in Athelia rolfsii: plant-pathogenic oxalate forming fungus, IFO 4878 [Kaji 1971]; studied in [Kaji 1981, Komae 1982, Kaji 1984, Whitaker 1984, Manin 1994, Luonteri 1995]
Natural substrates and products in Athelia rolfsii: beet arabinan + H2O => L-arabinose + ? [Kaji 1971, Kaji 1984, Whitaker 1984, Manin 1994, Luonteri 1995]; beet arabinan + H2O -> L-arabinose + ? [Kaji 1981, Komae 1982]
Substrates and products in Athelia rolfsii: 1,5-L-arabinan + H2O => L-arabinose + ? [Kaji 1971, Kaji 1981, Whitaker 1984, Luonteri 1995]; phenyl alpha-L-arabinofuranoside + H2O => L-arabinose + phenol [Kaji 1971, Whitaker 1984, Manin 1994, Luonteri 1995]
KM in Athelia rolfsii: 2.86 mM for phenyl alpha-L-arabinofuranoside [Kaji 1971]; 2.83 mM for phenyl alpha-L-arabinofuranoside [Whitaker 1984]
Specific activity in Athelia rolfsii: 44 µmol/min/mg [Kaji 1971]
pH optimum in Athelia rolfsii: 2.5 (towards phenyl alpha-L-arabinofuranoside or beet arabinan) [Kaji 1971]; 2.5 [Whitaker 1984]
pH range in Athelia rolfsii: 1.5-3 [Kaji 1971]
pH stability in Athelia rolfsii: 1.5-10 (acid stable, even after storage at pH 2 and 5°C for 72 h, 83% enzymic activity remains) [Kaji 1971, Whitaker 1984]
Storage in Athelia rolfsii: 30°C, purified enzyme at low pH values stable for 5 h to 20 days [Kaji 1971]
Application in Athelia rolfsii: nutrition (food industry, preparation of wines and fruit juices) [Whitaker 1984]; nutrition [Luonteri 1995]

Protein in Bacillus sp. (in: Bacteria): studied in [Hespell 1992, Tajana 1992, Kaneko 1994, Lee 2001]; D3 [Matsuo 2000]; A0A0F6VYJ7 [Valls 2016]
Natural substrates and products in Bacillus sp. (in: Bacteria): oat spelt xylan + H2O -> L-arabinose + ? [Hespell 1992, Tajana 1992]
Substrates and products in Bacillus sp. (in: Bacteria): phenyl alpha-L-arabinofuranoside + H2O => L-arabinose + phenol [Hespell 1992, Tajana 1992, Kaneko 1994, Matsuo 2000, Lee 2001]; rye arabinoxylan + H2O -> L-arabinose + ? (preferred substrate) [Valls 2016]; wheat arabinoxylan + H2O -> L-arabinose + ? [Valls 2016]
KM in Bacillus sp. (in: Bacteria): for rye arabinoxylan (Km value 10.6 mg/ml, pH 6.5, 45°C) [Valls 2016]
Specific activity in Bacillus sp. (in: Bacteria): 27.7 µmol/min/mg (pH 6.5, 45°C) [Valls 2016]
Function in Bacillus sp. (in: Bacteria): physiological function (the enzyme shows synergism with xylanase Xyn11E, leading to a 2.54fold increase in the amount of sugars released. It does not show synergism with the xylanases of families GH10 or GH30) [Valls 2016]
Variants in Bacillus sp. (in: Bacteria): individually expressed catalytic GH43 module does not show hydrolytic activity, the purified CBM6 binds to soluble arabinoxylan [Valls 2016]
Subunits in Bacillus sp. (in: Bacteria): x * 51384, calculated, x * 55000, SDS-PAGE [Valls 2016]
Molecular weight in Bacillus sp. (in: Bacteria): 55000 Da [Valls 2016]
pI in Bacillus sp. (in: Bacteria): 7.4 (calculated) [Valls 2016]
Cloning in Bacillus sp. (in: Bacteria): individual expression of the GH43 and CBM6 modules in Escherichia coli [Valls 2016]
Names used in Bacillus sp. (in: Bacteria): Axh43A [Valls 2016]

Protein in Rhizomucor pusillus: studied in [Rahman 2003b]; HHT1 [Numan 2006]
Substrates and products in Rhizomucor pusillus: (1-5)-alpha-L-arabinofuranooligosaccharides + H2O -> alpha-L-arabinose + ? [Rahman 2003b]; 4-nitrophenyl alpha-L-arabinofuranoside + H2O -> 4-nitrophenol + alpha-L-arabinofuranose [Rahman 2003b]; arabinan + H2O -> alpha-L-arabinose + ? (from sugar beet, enzyme shows preference for hydrolysis of the terminal arabinofuranosyl residues, (1-5)-linked, of the arabinan backbone rather than the arabinosylside chain, alpha(1-3)-linked residues) [Rahman 2003b]; debranched arabinan + H2O -> alpha-L-arabinose + ? [Rahman 2003b]; substrate specificity, specific for alpha-L-arabinofuranosyl residues of arabinan, overview [Rahman 2003b]
pH optimum in Rhizomucor pusillus: 5 (assay at) [Rahman 2003b]
Temperature optimum in Rhizomucor pusillus: 50 °C (assay at) [Rahman 2003b]
Application in Rhizomucor pusillus: biotechnology (degradation of lignocellulose, hemicellulose and pectin) [Numan 2006]; food industry (clarification of fruit juices for wine industry) [Numan 2006]
Names used in Rhizomucor pusillus: AF [Rahman 2003b]; alpha-L-arabinofuranosidase [Rahman 2003b, Numan 2006]; AFase [Numan 2006]; alpha-L-Afase [Numan 2006]; alpha-L-arabinofuranoside arabinofuranohydrolase [Numan 2006]

References:
[Kaji 1971] Kaji, A.; Yoshihara, O. Properties of purified alpha-L-arabinofuranosidase from Corticium rolfsii (1971), Biochim. Biophys. Acta, 250, 367-371.
[Kaji 1981] Kaji, A.; Sato, M.; Tsutsui, Y. An alpha-L-arabinofuranosidase produced by wild-type Streptomyces sp. No. 17-1 (1981), Agric. Biol. Chem., 45, 925-931.
[Komae 1982] Komae, K.; Kaji, A.; Sato, M. An alpha-L-arabinofuranosidase from Streptomyces purpurascens IFO 3389 (1982), Agric. Biol. Chem., 46, 1899-1905.
[Greve 1984] Greve, L.C.; Labavitch, J.M.; Hungate, R.E. alpha-L-Arabinofuranosidase from Ruminococcus albus 8: purification and possible role in hydrolysis of alfalfa cell wall (1984), Appl. Environ. Microbiol., 47, 1135-1140.
[Kaji 1984] Kaji, A.; Shimokawa, K. New exo-type arabinase from Erwinia carotovora IAM 1024 (1984), Agric. Biol. Chem., 48, 67-72.
[Whitaker 1984] Whitaker, J.R. Pectic substances, pectic enzymes and haze formation in fruit juices (1984), Enzyme Microb. Technol., 6, 341-349.
[Uchida 1988] Uchida, T.; Tanaka, M. alpha-L-Arabinofuranosidase from Scopolia japonica (1988), Methods Enzymol., 160, 712-719.
[Hatanaka 1991] Hatanaka, H.; Imaoka, H.; Tajima, S.; Kasai, T. Purification and properties of an alpha-L-arabinofuranosidase from cotyledons of soybean seedlings (1991), Agric. Biol. Chem., 55, 2599-2605.
[Hespell 1992] Hespell, R.B.; O'Bryan, P. Purification and characterization of an alpha-L-arabinofuranosidase from Butyrivibrio fibrisolvens GS113 (1992), Appl. Environ. Microbiol., 58, 1082-1088.
[Tajana 1992] Tajana, E.; Fiechter, A.; Zimmermann, W. Purification and characterization of two alpha-L-arabinofuranosidases from Streptomyces diastaticus (1992), Appl. Environ. Microbiol., 58, 1447-1450.
[Manin 1994] Manin, C.; Shareek, F.; Morosoli, R.; Klueppel, D. Purification and characterization of an alpha-L-arabinofuranosidase from Streptomyces lividans 66 and DNA sequence of the gene (abfA) (1994), Biochem. J., 302, 443-449.
[Kaneko 1994] Kaneko, S.; Sano, M.; Kusakabe, I. Purification and some properties of alpha-L-arabinofuranosidase from Bacillus subtilis 3-6 (1994), Appl. Environ. Microbiol., 60, 3425-3428.
[Gilead 1995] Gilead, S.; Shoham, Y. Purification and characterization of alpha-L-arabinofuranosidase from Bacillus stearothermophilus T-6 (1995), Appl. Environ. Microbiol., 61, 170-174.
[Luonteri 1995] Luonteri, E.; Siika-aho, M.; Tenkanen, M.; Viikari, L. Purification and characterization of three alpha-arabinosidases from Aspergillus terreus (1995), J. Biotechnol., 38, 279-291.
[Yanai 2000] Yanai, T.; Sato, M. Purification and characterization of a novel alpha-L-arabinofuranosidase from Pichia capsulata X91 (2000), Biosci. Biotechnol. Biochem., 64, 1181-1188.
[Matsuo 2000] Matsuo, N.; Kaneko, S.; Kuno, A.; Kobayashi, H.; Kusakabe, I. Purification, characterization and gene cloning of two alpha-L-arabinofuranosidases from Streptomyces chartreusis GS901 (2000), Biochem. J., 346, 9-15.
[Lee 2001] Lee, R.C.; Burton, R.A.; Hrmova, M.; Fincher, G.B. Barley arabinoxylan arabinofuranohydrolases: Purification, characterization and determination of primary structures from cDNA clones (2001), Biochem. J., 356, 181-189.
[Shallom 2002a] Shallom, D.; Belakhov, V.; Solomon, D.; Gilead-Gropper, S.; Baasov, T.; Shoham, G.; Shoham, Y. The identification of the acid-base catalyst of alpha-arabinofuranosidase from Geobacillus stearothermophilus T-6, a family 51 glycoside hydrolase (2002), FEBS Lett., 514, 163-167.
[Rahman 2003b] Rahman, A.K.M.S.; Kato, K.; Kawai, S.; Takamizawa, K. Substrate specificity of the alpha-L-arabinofuranosidase from Rhizomucor pusillus HHT-1 (2003), Carbohydr. Res., 338, 1469-1476.
[Hövel 2003a] Hövel, K.; Shallom, D.; Niefind, K.; Belakhov, V.; Shoham, G.; Baasov, T.; Shoham, Y.; Schomburg, D. Crystal structure and snapshots alaong the reaction pathway of a family 51 alpha-L-arabinofuranosidase (2003), EMBO J., 22, 4922-4932.
[Tuncer 2003] Tuncer, M.; Ball, A.S. Purification and partial characterization of alpha-L-arabinofuranosidase produced by Thermomonospora fusca (2003), Folia Microbiol. (Praha), 48, 168-172.
[Shallom 2002b] Shallom, D.; Belakhov, V.; Solomon, D.; Shoham, G.; Baasov, T.; Shoham, Y. Detailed kinetic analysis and identification of the nucleophile in alpha-L-arabinofuranosidase from Geobacillus stearothermophilus T-6, a family 51 glycoside hydrolase (2002), J. Biol. Chem., 277, 43667-43673.
[Numan 2006] Numan, M.T.; Bhosle, N.B. alpha-L-Arabinofuranosidases: the potential applications in biotechnology (2006), J. Ind. Microbiol. Biotechnol., 33, 247-260.
[Tateishi 2005] Tateishi, A.; Mori, H.; Watari, J.; Nagashima, K.; Yamaki, S.; Inoue, H. Isolation, characterization, and cloning of {alpha}-L-arabinofuranosidase expressed during fruit ripening of Japanese pear (2005), Plant Physiol., 138, 1653-1664.
[dos Santos 2011] dos Santos, C.R.; Squina, F.M.; Navarro, A.M.; Oldiges, D.P.; Leme, A.F.; Ruller, R.; Mort, A.J.; Prade, R.; Murakami, M.T. Functional and biophysical characterization of a hyperthermostable GH51 alpha-L-arabinofuranosidase from Thermotoga petrophila (2011), Biotechnol. Lett., 33, 131-137.
[Zhou 2012] Zhou, J.; Bao, L.; Chang, L.; Zhou, Y.; Lu, H. Biochemical and kinetic characterization of GH43 beta-D-xylosidase/alpha-L-arabinofuranosidase and GH30 alpha-L-arabinofuranosidase/beta-D-xylosidase from rumen metagenome (2012), J. Ind. Microbiol. Biotechnol., 39, 143-152.
[Souza 2011] Souza, T.A.; Santos, C.R.; Souza, A.R.; Oldiges, D.P.; Ruller, R.; Prade, R.A.; Squina, F.M.; Murakami, M.T. Structure of a novel thermostable GH51 alpha-L-arabinofuranosidase from Thermotoga petrophila RKU-1 (2011), Protein Sci., 20, 1632-1637.
[Hövel 2003b] Hövel, K.; Shallom, D.; Niefind, K.; Baasov, T.; Shoham, G.; Shoham, Y.; Schomburg, D. Crystallization and preliminary X-ray analysis of a family 51 glycoside hydrolase, the alpha-L-arabinofuranosidase from Geobacillus stearothermophilus T-6 (2003), Acta Crystallogr. Sect. D, 59, 913-915.
[Siguier 2014] Siguier, B.; Haon, M.; Nahoum, V.; Marcellin, M.; Burlet-Schiltz, O.; Coutinho, P.M.; Henrissat, B.; Mourey, L.; ODonohue, M.J.; Berrin, J.G.; Tranier, S.; Dumon, C. First structural insights into alpha-L-arabinofuranosidases from the two GH62 glycoside hydrolase subfamilies (2014), J. Biol. Chem., 289, 5261-5273.
[Valls 2016] Valls, A.; Diaz, P.; Pastor, F.I.; Valenzuela, S.V. A newly discovered arabinoxylan-specific arabinofuranohydrolase. Synergistic action with xylanases from different glycosyl hydrolase families (2016), Appl. Microbiol. Biotechnol., 100, 1743-1751.
[Xie 2016] Xie, J.; Zhao, D.; Zhao, L.; Pei, J.; Xiao, W.; Ding, G.; Wang, Z.; Xu, J. Characterization of a novel arabinose-tolerant alpha-L-arabinofuranosidase with high ginsenoside Rc to ginsenoside Rd bioconversion productivity (2016), J. Appl. Microbiol., 120, 647-660.
[Huy 2013] Huy, N.D.; Thayumanavan, P.; Kwon, T.H.; Park, S.M. Characterization of a recombinant bifunctional xylosidase/arabinofuranosidase from Phanerochaete chrysosporium (2013), J. Biosci. Bioeng., 116, 152-159 .
[Linares-Pasten 2017] Linares-Pasten, J.A.; Falck, P.; Albasri, K.; Kjellstroem, S.; Adlercreutz, P.; Logan, D.T.; Karlsson, E.N. Three-dimensional structures and functional studies of two GH43 arabinofuranosidases from Weissella sp. strain 142 and Lactobacillus brevis (2017), FEBS J., 284, 2019-2036 .